A biosynthetic gene cluster
Organism: Photorhabdus laumondii subsp. laumondii (NCBI taxon 141679)
Biosynthetic class: NRPS, Type I; PKS
Locus: CP024901.1, positions 2202808-2257564. Evidence linking the locus to the compound: Heterologous expression
Annotation: completeness unknown, quality questionable, entry retired (Duplicate of BGC0000383).

Genes, in cluster order
- PluTT01m_09560 (AXG46991.1): methyl-accepting chemotaxis protein. predicted role: other
- PluTT01m_09565 (AXG46992.1): protein-glutamate O-methyltransferase CheR
- PluTT01m_09570 (AXG46993.1): chemotaxis response regulator protein-glutamate methylesterase. predicted role: regulatory; EC 3.1.1.61
- PluTT01m_09575 (AXG46994.1): chemotaxis protein CheY. predicted role: regulatory
- PluTT01m_09580 (AXG46995.1): protein phosphatase CheZ
- PluTT01m_09585 (AXG46996.1): IS200/IS605 family transposase
- PluTT01m_09590: IS110 family transposase
- aepX (PluTT01m_09595, AXG46997.1): phosphoenolpyruvate mutase. predicted role: biosynthetic, additional
- PluTT01m_09600 (AXG46998.1): LLM class flavin-dependent oxidoreductase. predicted role: biosynthetic, additional
- PluTT01m_09605: hypothetical protein. predicted role: biosynthetic; domains HMGL-like
- PluTT01m_09610 (AXG49818.1): 3-isopropylmalate dehydratase large subunit
- PluTT01m_09615 (AXG46999.1): hypothetical protein
- PluTT01m_09620 (AXG47000.1): class I SAM-dependent methyltransferase
- PluTT01m_09625 (AXG47001.1): N-acetyltransferase
- PluTT01m_09630 (AXG47002.1): ATP-grasp domain-containing protein. predicted role: biosynthetic, additional; domains ATP-grasp
- PluTT01m_09635 (AXG47003.1): ATP-grasp domain-containing protein
- PluTT01m_09640 (AXG47004.1): MFS transporter. predicted role: transport
- PluTT01m_09645 (AXG47005.1): hypothetical protein
- PluTT01m_09650 (AXG47006.1): nuclear transport factor 2 family protein. predicted role: biosynthetic, additional; domains PF07366
- PluTT01m_09655 (AXG47007.1): non-ribosomal peptide synthetase. predicted role: biosynthetic; domain order Condensation_Starter - AMP-binding - PCP
- PluTT01m_09660 (AXG47008.1): MFS transporter. predicted role: transport
- PluTT01m_09665 (AXG49819.1): hybrid non-ribosomal peptide synthetase/type I polyketide synthase. predicted role: biosynthetic; domain order Condensation_LCL - AMP-binding - PCP - Condensation_LCL - AMP-binding - PP-binding - PKS_KS(Hybrid-KS) - PKS_AT - PKS_DH2 - PKS_KR - PCP - Thioesterase
- PluTT01m_09670 (AXG47009.1): hypothetical protein
- PluTT01m_09675: IS982 family transposase
- PluTT01m_09680 (AXG47010.1): porin
- PluTT01m_09685 (AXG47011.1): branched-chain alpha-keto acid dehydrogenase. predicted role: biosynthetic, additional; domains DXP_synthase_N
- PluTT01m_09690 (AXG47012.1): branched-chain alpha-keto acid dehydrogenase subunit E2. predicted role: biosynthetic, additional; domain order PKS_PP
- PluTT01m_09695 (AXG47013.1): polyketide synthase. predicted role: biosynthetic, additional; domain order PKS_KS(Trans-AT-KS)
- PluTT01m_09700 (AXG47014.1): cupin domain-containing protein
- PluTT01m_09705: IS982 family transposase
- PluTT01m_09710 (AXG47015.1): DUF2442 domain-containing protein
- PluTT01m_09715: pyocin immunity protein
- PluTT01m_09720 (AXG47016.1): hypothetical protein
- PluTT01m_09725 (AXG47017.1): pyocin immunity protein
- PluTT01m_09730 (AXG47018.1): pyocin immunity protein
- PluTT01m_09735: killer protein of pyocin s3
- PluTT01m_09740 (AXG47019.1): bacteriocin immunity protein
- PluTT01m_09745: killer protein of pyocin s3
- PluTT01m_09750 (AXG47020.1): flagellar type III secretion system protein FlhB

Assembly line
Modules named Unk have no recorded position, so they may be out of order or listed twice.
Module Unk01 on PluTT01m_09655 (NRPS type1): adenylation selecting threonine [Structure-based inference [PMID 31611640]]
Module Unk02 on PluTT01m_09665 (NRPS type1): adenylation selecting lysine, 4S-hydroxylysine [Structure-based inference [PMID 31611640]]
Module Unk03 on PluTT01m_09665 (NRPS type1): adenylation selecting alanine [Structure-based inference [PMID 31611640]]

References: PMID 31611640

This cluster makes luminmycin A, glidobactin A, cepafungin (MIBiG BGC0002714).

Compounds
- luminmycin A
- glidobactin A
- cepafungin

See also: BGC0000383